SynGO synapse annotation of Kif5b
Organism: Mus musculus
Type: Gene Ontology causal activity model
Rationale: Figure 1B. western blot shows KIF5A,B,C were present in synaptic membrane fractions from mouse hippocampus. Figure S2. Confocal imaging of dissociated hippocampal neurons transfected with tdTomato and equal amounts of either KIF5A-GFP or KIF5B-GFP show puncta present in the heads of dendritic spines. Similar results were obtained from labeling with GFP and immunostaining with specific antibodies against either KIF5A or KIF5B. Further assays show that disruptions of KIF5A and KIF5B distinctly affects spine morphogenesis, plasticity and dendritic transport.. Experimental description: both mice and rats were used throughout the extensive set of experiments. We here annotate against mouse proteome, used for the initial detected (WB) and ephys Antibodies; KIF5B was previously described (PMID: 20870970) KIF5A from Abcam, RRID:AB_2132218 KIF5C from Abcam, RRID:AB_304999 shRNA constructs; KIF5A, Transfected construct (R. norvegicus), 5'-TGGAAACGCCACAGATATC-3' KIF5B, Transfected construct (M. musculus), 5'-GGACAGATGAAGTATAAAT-3' KIF5C, Transfected construct (R. norvegicus), 5'-GACCCTGGCAGATGTGAAT-3'
Gene products: Kif5b

Annotated activities:
1. activity of Kif5b [RNAi, cell fractionation, cell-based assay, confocal microscopy, immunodetection assay, qualitative western immunoblotting: PMID 31961321]
   occurs in: postsynaptic cytosol (part of hippocampal formation) [PMID 31961321]